Type: chemical
Organism: Homo sapiens

Targets:
- [this chemical] up-regulates GRM2 by chemical activation. Other
- [this chemical] up-regulates GRM3 by chemical activation. Other
- [this chemical] up-regulates MGluR (protein family) by chemical activation. Other

Regulator: (1R,4S,5S,6S)-4-amino-2,2-dioxo-2$l^{6}-thiabicyclo[3.1.0]hexane-4,6-dicarboxylic acid
Identifier: CHEBI:94640